HIF1AN: pathway-derived functional interactions
Reactome functional interaction network. Organism: Homo sapiens.

HIF1AN acts on [activation, catalysis] EPAS1, HIF1A.
HIF1AN is acted on by [expression control] CTCF.